acetyl-CoA biosynthesis from citrate

Organisms with evidence: Chlorobium limicola, Arabidopsis thaliana, Homo sapiens
Source: MetaCyc

Reactions in order:
1. citrate + coenzyme A + ATP => oxaloacetate + acetyl-CoA + phosphate + ADP (EC 2.3.3.8; ATP-CITRATE-PRO-S--LYASE-RXN)
   enzyme: ATP-citrate lyase [Chlorobium limicola], encoded by aclA (Q9AJC4) + aclB (Q9AQH6); cofactors: Mn2+, Mg2+; inhibited by ADP (competitive), oxaloacetate
   enzyme: ATP-citrate lyase [Arabidopsis thaliana], encoded by ACLA-1 (At1g10670) + ACLB-2 (At5g49460)
   enzyme: ATP-citrate synthase [Homo sapiens], encoded by ACLY (P53396); located in cytoplasm

Genes (5): aclA, aclB, ACLA-1, ACLB-2, ACLY

Identifier: PWY-5172
Pathway class: Acetyl-CoA Biosynthesis
Expected taxonomic range: Vertebrata; Embryophyta
